Melanocyte differentiation pathway dependent on MSHA and ACTH
Immune Checkpoint Inhibitors: Review and Management of Endocrine Adverse Events. Elisa González-Rodríguez, et al. Oncologist. 2016 Jul;21(7):804-816. PMC4943391, F2

Melanocyte differentiation pathway dependent on MSHα and ACTH. MSHα and ACTH can both bind to MC2R. MC2R is coupled to G-protein α-s, which stimulates adenylate cyclase type I, increasing production of cAMP, hence activating PKA. PKA phosphorylates CREB1, which in turn activates the expression of MITF. MITF regulates transcription of genes coding mitochondrial ribosomal proteins through interactions with TYRP1 and MLANA.Abbreviations: ACTH, adrenocorticotropic hormone; AMP, adenosine monophosphate; CREB1, cAMP response element-binding protein 1; MC2R, melanocortin 2 receptor; MITF, microphthalmia-associated transcription factor; MLANA, melan-A; MSHα, melanocyte-stimulating hormone α; PKA, cAMP-dependent protein kinase; TYRP1, tyrosinase-related protein 1.

Text mining of the figure suggests these Homo sapiens genes: MC2R, CREB1, MITF, MLANA, TYRP1
